Biosynthesis of secondary metabolites (KEGG pathway; reactions matched in BKMS-react) (part 11 of 17)

-  (EC 1.3.1); DELTA14-sterol reductase (EC 1.3.1.70) [Homo sapiens TM7SF2, LBR; Mus musculus Tm7sf2, Lbr; Saccharomyces cerevisiae S288C ERG24; Arabidopsis thaliana FK]; DELTA24-sterol reductase (EC 1.3.1.72) [Homo sapiens DHCR24; Mus musculus Dhcr24; Arabidopsis thaliana DIM];  (EC 1.3.1.M20): isofucosterol + NADPH = sitosterol + NADP+
   note: natural substrates
   ids: KEGG R07488; MetaCyc RXN-20132; BRENDA BS370997
- no enzyme assigned; histidinol dehydrogenase (EC 1.1.1.23) [Saccharomyces cerevisiae S288C HIS4; Escherichia coli K-12 hisD; Arabidopsis thaliana HISN8; Bacillus subtilis subsp. subtilis str. 168 hisD]: L-histidinol + NAD+ = L-histidinal + NADH + H+
   note: first step of two-step reaction (R01158, R03012+R01163)   subsequently R01163; This subreaction of |FRAME: RXN-8001| is reversible per |CITS: [8037463]|.; natural substrates
   ids: KEGG R03012; MetaCyc HISTOLDEHYD-RXN; BRENDA BS371011
- flavone synthase I (EC 1.14.20.5); flavonol synthase (EC 1.14.20.6) [Arabidopsis thaliana FLS1, FLS3, FLS4, FLS5, FLS6]: (+)-trans-dihydrokaempferol + 2-oxoglutarate + O2 = kaempferol + succinate + CO2 + H2O
   note: Dihydrokaempferol dioxygenase   flavonol synthase; natural substrates
   ids: KEGG R03126; MetaCyc RXN1F-93; BRENDA BS371221,BS373077
- anthocyanidin synthase (EC 1.14.20.4) [Arabidopsis thaliana LDOX]; flavonol synthase (EC 1.14.20.6) [Arabidopsis thaliana FLS1, FLS3, FLS4, FLS5, FLS6]: (2R,3R)-trans-dihydroquercetin + 2-oxoglutarate + O2 = quercetin + succinate + CO2 + H2O
   note: flavonol synthase; natural substrates
   ids: KEGG R02160; MetaCyc RXN-527; SABIO-RK 2139; BRENDA BS371257,BS373098
- anthocyanidin synthase (EC 1.14.20.4) [Arabidopsis thaliana LDOX]; flavone synthase I (EC 1.14.20.5): (2S)-naringenin + 2-oxoglutarate + O2 = apigenin + succinate + H2O + CO2
   note: flavone synthase I; natural substrates
   ids: KEGG R02445; MetaCyc RXN-7686; BRENDA BS371268
- leucoanthocyanidin reductase (EC 1.17.1.3); anthocyanidin reductase [(2S)-flavan-3-ol-forming] (EC 1.3.1.112); anthocyanidin reductase [(2R,3R)-flavan-3-ol-forming] (EC 1.3.1.77) [Arabidopsis thaliana BAN]: cyanidin + NADPH = (-)-epicatechin + NADP+
   note: anthocyanidin reductase   BANYULS; natural substrates
   ids: KEGG R06542; MetaCyc RXN-17718,RXN-17719,RXN-9725; BRENDA BS372787_WOP,BS372787,BS372788
- anthocyanidin reductase [(2S)-flavan-3-ol-forming] (EC 1.3.1.112); anthocyanidin reductase [(2R,3R)-flavan-3-ol-forming] (EC 1.3.1.77) [Arabidopsis thaliana BAN]: delphinidin + 2 NADPH + H+ = (-)-epigallocatechin + 2 NADP+
   note: anthocyanidin reductase   BANYULS; natural substrates
   ids: KEGG R06543; MetaCyc RXN-9723; BRENDA BS373031,BS426281_WOP
- anthocyanin 5-O-glucoside 6'''-O-malonyltransferase (EC 2.3.1.172): malonyl-CoA + shisonin = CoA + 6'''-malonylshisonin
   note: anthocyanin 5-O-glucoside 6'''-O-malonyltransferase; natural substrates
   ids: KEGG R07910; MetaCyc RXN-8171; SABIO-RK 13601; BRENDA BS373745
- anthocyanidin reductase [(2S)-flavan-3-ol-forming] (EC 1.3.1.112); anthocyanidin reductase [(2R,3R)-flavan-3-ol-forming] (EC 1.3.1.77) [Arabidopsis thaliana BAN]: pelargonidin + 2 NADPH + H+ = (-)-epiafzelechin + 2 NADP+
   note: anthocyanidin reductase   BANYULS; natural substrates
   ids: KEGG R06541; MetaCyc RXN-9724; BRENDA BS374279
- delphinidin 3,5-di-O-glucoside 3'-O-glucosyltransferase (EC 2.4.1.238); anthocyanidin 3-O-glucoside 5-O-glucosyltransferase (EC 2.4.1.298): UDP-alpha-D-glucose + delphinidin 3-O-glucosyl-5-O-(6-O-caffeoylglucoside) = UDP + delphinidin 3-O,3'-O-di-beta-D-glucosyl-5-O-(6-O-caffeoyl-beta-D-glucoside)
   note: natural substrates
   ids: KEGG R07923; MetaCyc RXN-8234; BRENDA BS374826
- flavonol-3-O-glucoside glucosyltransferase (EC 2.4.1.239); anthocyanidin 3-O-glucoside 2''-O-glucosyltransferase (EC 2.4.1.297): UDP-glucose + kaempferol 3-O-beta-D-glucoside = UDP + kaempferol 3-O-beta-D-glucosyl-(1-2)-beta-D-glucoside
   note: flavonol-3-O-glucoside glucosyltransferase; natural substrates
   ids: KEGG R06804; MetaCyc RXN-8289; BRENDA BS374840
- flavonol-3-O-glucoside glucosyltransferase (EC 2.4.1.239); anthocyanidin 3-O-glucoside 2''-O-glucosyltransferase (EC 2.4.1.297): UDP-glucose + quercetin 3-O-beta-D-glucoside = UDP + quercetin 3-O-beta-D-glucosyl-(1-2)-beta-D-glucoside
   note: flavonol-3-O-glucoside glucosyltransferase; natural substrates
   ids: KEGG R06812; MetaCyc RXN-14000; BRENDA BS374864,BS435925
- no enzyme assigned; xanthine oxidase (EC 1.17.3.2) [Homo sapiens XDH; Mus musculus Xdh]: 1,7-dimethylxanthine + H2O + O2 = 1,7-dimethylurate + H2o2
   note: natural substrates
   ids: KEGG R07977; MetaCyc RXN-11520; BRENDA BS375516
- limonene-1,2-epoxide hydrolase (EC 3.3.2.8): limonene-1,2-epoxide + H2O = limonene-1,2-diol
   note: Involved in the monoterpene degradation pathway of the actinomycete Rhodococcus erythropolis.  The enzyme hydrolyzes several alicyclic and 1-methyl-substituted epoxides, such as 1-methylcyclohexene oxide, indene oxide and cyclohexene oxide.  It differs from the previously described epoxide hydrolases (EC 3.3.2.3, EC 3.3.2.4, EC 3.3.2.6, and EC 3.3.2.7) as it is not inhibited by 2-bromo-4'-nitroacetophenone, diethyl pyrocarbonate, 4-fluorochalcone oxide or 1,10-phenanthroline.; natural substrates
   ids: KEGG R05784; MetaCyc 3.3.2.8-RXN,RXN-9412; BRENDA BS378705
- acetylornithine transaminase (EC 2.6.1.11) [Saccharomyces cerevisiae S288C ARG8; Escherichia coli K-12 argD; Arabidopsis thaliana WIN1; Bacillus subtilis subsp. subtilis str. 168 argD]; ornithine aminotransferase (EC 2.6.1.13) [Homo sapiens OAT; Mus musculus Oat; Saccharomyces cerevisiae S288C CAR2; Arabidopsis thaliana DELTA-OAT; Bacillus subtilis subsp. subtilis str. 168 rocD]; 4-aminobutyrate-2-oxoglutarate transaminase (EC 2.6.1.19) [Homo sapiens ABAT; Mus musculus Abat; Saccharomyces cerevisiae S288C UGA1; Escherichia coli K-12 gabT, puuE; Bacillus subtilis subsp. subtilis str. 168 gabT]; succinylornithine transaminase (EC 2.6.1.81) [Escherichia coli K-12 astC]: L-ornithine + 2-oxoglutarate = L-glutamate + (S)-2-amino-5-oxopentanoate
   note: natural substrates
   ids: KEGG R00667; MetaCyc ORNITHINE-GLU-AMINOTRANSFERASE-RXN; SABIO-RK 1047; BRENDA BS380017
- chalcone isomerase (EC 5.5.1.6) [Arabidopsis thaliana CHI1, CHI2, CHI3]: naringenin chalcone = naringenin
   note: chalcone isomerase; natural substrates
   ids: KEGG R02446; MetaCyc APIGNAR-RXN; SABIO-RK 2380; BRENDA BS380128
- flavone 3'-O-methyltransferase (EC 2.1.1.42) [Arabidopsis thaliana OMT1]; quercetin 3-O-methyltransferase (EC 2.1.1.76);  (EC 2.1.1); tricetin 3',4',5'-O-trimethyltransferase (EC 2.1.1.169); tricin synthase (EC 2.1.1.175); flavonoid 3',5'-methyltransferase (EC 2.1.1.267): S-adenosyl-L-methionine + myricetin = S-adenosyl-L-homocysteine + 3-O-methyl-myricetin
   note: Is a subreaction of 2.1.1.149  The enzyme from |FRAME: TAX-4058| (Madagascar periwinkle) is unusual as it carries out two methylations of the same substrate. Also catalyses the methylation of dihydromyricetin.  The other reaction is  |FRAME: RXN-8452|; natural substrates
   ids: KEGG R06815; MetaCyc RXN-13912,RXN-8451; SABIO-RK 6390; BRENDA BS380273,BS415223
- 5'-nucleotidase (EC 3.1.3.5) [Homo sapiens NT5C1A, NT5C1B, NT5C3A, NT5C3B, NT5C2, NT5E, ACP3; Mus musculus Nt5c1a, Nt5c1b, Nt5c3a, Nt5c3b, Nt5c2, Nt5e, Acp3; Saccharomyces cerevisiae S288C SMN1; Escherichia coli K-12 nagD, surE, ushA, yjjG, yrfG; Bacillus subtilis subsp. subtilis str. 168 yfkN, suhB, yutF]: XMP + H2O = xanthosine + phosphate
   note: natural substrates
   ids: KEGG R02719; MetaCyc XMPXAN-RXN; SABIO-RK 129; BRENDA BS383410
- acetolactate synthase (EC 2.2.1.6) [Saccharomyces cerevisiae S288C ILV2; Escherichia coli K-12 ilvB, ilvG, ilvH, ilvI, ilvM, ilvN; Arabidopsis thaliana ALS; Bacillus subtilis subsp. subtilis str. 168 ilvB, ilvH, alsS]: pyruvate + 2-oxobutyrate = (S)-acetohydroxybutyrate + CO2
   note: TPP-dependent enzymatic reaction (R00014+R04673); natural substrates
   ids: KEGG R08648; MetaCyc ACETOOHBUTSYN-RXN; SABIO-RK 6688; BRENDA BS386670
- (RS)-norcoclaurine 6-O-methyltransferase (EC 2.1.1.128): S-adenosyl-L-methionine + (S)-norcoclaurine = S-adenosyl-L-homocysteine + (S)-coclaurine
   note: natural substrates
   ids: KEGG R05123; MetaCyc 2.1.1.128-RXN; BRENDA BS386680
- flavone synthase I (EC 1.14.20.5): (2S)-eriodictyol + 2-oxoglutarate + O2 = luteolin + succinate + CO2 + H2O
   note: flavone synthase I; natural substrates
   ids: KEGG R03590; MetaCyc RXN-7687; BRENDA BS386857
- flavonol synthase (EC 1.14.20.6) [Arabidopsis thaliana FLS1, FLS3, FLS4, FLS5, FLS6]: dihydromyricetin + 2-oxoglutarate + O2 = myricetin + succinate + CO2 + H2O
   note: flavonol synthase; natural substrates
   ids: KEGG R06539; MetaCyc RXN-8450; BRENDA BS388539
-  (EC 1.6.5); NAD(P)H dehydrogenase (quinone) (EC 1.6.5.2) [Homo sapiens NQO1; Mus musculus Nqo1; Escherichia coli K-12 chrR, kefF, kefG, nfsB, wrbA, qorB; Arabidopsis thaliana FQR1, At4g27270, At4g36750, At5g58800, NQR]; NADH:quinone reductase (non-electrogenic) (EC 1.6.5.9) [Saccharomyces cerevisiae S288C NDE1, NDE2, NDI1; Escherichia coli K-12 ndh; Arabidopsis thaliana NDA1, NDA2, NDB1, NDB2, NDB3, NDB4, NDC1]; NADH:ubiquinone reductase (H+-translocating) (EC 7.1.1.2) [Homo sapiens NDUFS1, NDUFS2, NDUFS3, NDUFS7, NDUFS8, NDUFV1, NDUFV2, MT-ND1, MT-ND2, MT-ND3, MT-ND4L, MT-ND4; Mus musculus Ndufs1, Ndufs2, Ndufs3, Ndufs7, Ndufs8, Ndufv1, Ndufv2, Mtnd1, mt-Nd2, mt-Nd3, Mtnd4l, Mtnd4; Arabidopsis thaliana At1g79010, At1g16700, EMB1467, NAD7, NAD9, At5g11770, At5g08530, At4g02580, ND1, ND2, ND3, ND4L; Bacillus subtilis subsp. subtilis str. 168 ahpF]; NADH:ubiquinone reductase (Na+-transporting) (EC 7.2.1.1): vitamin K2 + NADH = reduced vitamin K2 + NAD+
   note: natural substrates
   ids: KEGG R02964; MetaCyc RXN-20991,RXN0-5388,RXN0-7123; BRENDA BS260199_WOP,BS389339
- inorganic diphosphatase (EC 3.6.1.1) [Homo sapiens PPA2, PPA1, LHPP; Mus musculus Ppa2, Ppa1, Lhpp; Saccharomyces cerevisiae S288C PPA2, IPP1; Escherichia coli K-12 ppa; Arabidopsis thaliana PPA1, PPA2, PPA3, PPA4, PPA5, PPA6, PS2, At1g17710, TTM1, TTM2; Bacillus subtilis subsp. subtilis str. 168 ppaC, ppaX]; exopolyphosphatase (EC 3.6.1.11) [Saccharomyces cerevisiae S288C PPN1, PPX1; Escherichia coli K-12 ppx, surE]; ADP-ribose diphosphatase (EC 3.6.1.13) [Homo sapiens NUDT14, NUDT5, NUDT9; Mus musculus Nudt14, Nudt5, Nudt9; Saccharomyces cerevisiae S288C YSA1; Escherichia coli K-12 nudF; Arabidopsis thaliana At4g24730, NUDT10, NUDT14, NUDT23, NUDT2, NUDT4, NUDT6, NUDT7; Bacillus subtilis subsp. subtilis str. 168 nudF]; nucleoside-triphosphate phosphatase (EC 3.6.1.15) [Homo sapiens SMPDL3A, DDX20, ENTPD4, ENTPD7, NTPCR; Mus musculus Smpdl3a, Ddx20, Entpd4, Entpd7, Ntpcr; Bacillus subtilis subsp. subtilis str. 168 ygaC]; FAD diphosphatase (EC 3.6.1.18) [Homo sapiens FLAD1, NUDT6; Mus musculus Flad1, Nudt6; Saccharomyces cerevisiae S288C FPY1; Arabidopsis thaliana NUDT23]; NAD+ diphosphatase (EC 3.6.1.22) [Homo sapiens FLAD1, NUDT12, NUDT13, NUDT6; Mus musculus Flad1, Nudt12, Nudt13, Nudt6; Saccharomyces cerevisiae S288C NPY1; Escherichia coli K-12 nudC; Arabidopsis thaliana NUDT10, NUDT19, NUDT1, NUDT2, NUDT4, NUDT6, NUDT7]; guanosine-diphosphatase (EC 3.6.1.42) [Homo sapiens ENTPD4; Mus musculus Entpd4; Saccharomyces cerevisiae S288C GDA1]; apyrase (EC 3.6.1.5) [Homo sapiens ENTPD1, ENTPD2, ENTPD3, ENTPD8; Mus musculus Entpd1, Entpd2, Entpd3, Entpd8; Saccharomyces cerevisiae S288C YND1; Arabidopsis thaliana APY1, APY2, APY3, APY4, APY5, APY6, APY7]; Mn2+-dependent ADP-ribose/CDP-alcohol diphosphatase (EC 3.6.1.53) [Homo sapiens ADPRM; Mus musculus Adprm; Arabidopsis thaliana At4g24730]; 2-hydroxy-dATP diphosphatase (EC 3.6.1.56) [Homo sapiens NUDT1; Mus musculus Nudt1; Saccharomyces cerevisiae S288C PCD1]; nucleoside diphosphate phosphatase (EC 3.6.1.6) [Homo sapiens CANT1, ENTPD4, ENTPD5, ENTPD6; Mus musculus Cant1, Entpd4, Entpd5, Entpd6; Bacillus subtilis subsp. subtilis str. 168 ygaC]; 5'-(N7-methylguanosine 5'-triphospho)-[mRNA] hydrolase (EC 3.6.1.62) [Homo sapiens DCP1A, DCP1B, DCP2, NUDT16, NUDT17, NUDT3; Mus musculus Dcp1a, Dcp1b, Dcp2, Nudt16, Nudt17, Nudt3; Saccharomyces cerevisiae S288C DCP2; Arabidopsis thaliana DCP2]; inosine diphosphate phosphatase (EC 3.6.1.64) [Homo sapiens NUDT16; Mus musculus Nudt16]; nucleotide diphosphatase (EC 3.6.1.9) [Homo sapiens ASMTL, ENPP1, ENPP3, NUDT15; Mus musculus Enpp1, Enpp3, Nudt15; Saccharomyces cerevisiae S288C NPP1, NPP2, YOR111W; Escherichia coli K-12 yhdE, nudI; Bacillus subtilis subsp. subtilis str. 168 maf]; glycine-tRNA ligase (EC 6.1.1.14) [Homo sapiens GARS1; Mus musculus Gars1; Saccharomyces cerevisiae S288C GRS2, GRS1; Escherichia coli K-12 glyQ, glyS; Arabidopsis thaliana At1g29870, At1g29880, EDD1; Bacillus subtilis subsp. subtilis str. 168 glyQ, glyS]; ABC-type quaternary amine transporter (EC 7.6.2.9) [Bacillus subtilis subsp. subtilis str. 168 opuAA]; venom exonuclease (EC 3.1.15.1); alkaline phosphatase (EC 3.1.3.1) [Homo sapiens ALPP, ALPI, ALPG, ALPL; Mus musculus Iap, Alpg, Alpl; Saccharomyces cerevisiae S288C PHO8; Escherichia coli K-12 phoA; Bacillus subtilis subsp. subtilis str. 168 phoB, phoA, phoD]; glucose-1-phosphatase (EC 3.1.3.10) [Escherichia coli K-12 agp, yihX]; acid phosphatase (EC 3.1.3.2) [Homo sapiens ACP7, ACP5, ACP1, ACP2, ACP3; Mus musculus Acp7, Acp5, Acp1, Acp2, Acp3; Saccharomyces cerevisiae S288C PHO3, PHO5, PHO11, PHO12, DIA3, LTP1; Escherichia coli K-12 aphA; Arabidopsis thaliana PAP10, PAP11, PAP12, PAP13, PAP15, PAP17, PAP18, PAP19, PAP20, PAP21, PAP22, PAP23]; 4-phytase (EC 3.1.3.26); [pyruvate kinase]-phosphatase (EC 3.1.3.49); 5'-nucleotidase (EC 3.1.3.5) [Homo sapiens NT5C1A, NT5C1B, NT5C3A, NT5C3B, NT5C2, NT5E, ACP3; Mus musculus Nt5c1a, Nt5c1b, Nt5c3a, Nt5c3b, Nt5c2, Nt5e, Acp3; Saccharomyces cerevisiae S288C SMN1; Escherichia coli K-12 nagD, surE, ushA, yjjG, yrfG; Bacillus subtilis subsp. subtilis str. 168 yfkN, suhB, yutF]; 3-phytase (EC 3.1.3.8) [Bacillus subtilis subsp. subtilis str. 168 phy]; phosphodiesterase I (EC 3.1.4.1) [Homo sapiens ENPP1, ENPP3, FAN1; Mus musculus Enpp1, Enpp3, Fan1; Saccharomyces cerevisiae S288C NPP1, NPP2; Arabidopsis thaliana FAN1]; sphingomyelin phosphodiesterase (EC 3.1.4.12) [Homo sapiens SMPD1, ENPP7, SMPD3, SMPD4, SMPD2; Mus musculus Smpd1, Enpp7, Smpd3, Smpd4, Smpd5, Smpd2]; 2',3'-cyclic-nucleotide 2'-phosphodiesterase (EC 3.1.4.16) [Escherichia coli K-12 cpdB; Bacillus subtilis subsp. subtilis str. 168 yfkN, ymdB]; 2',3'-cyclic-nucleotide 3'-phosphodiesterase (EC 3.1.4.37) [Homo sapiens CNP; Mus musculus Cnp; Saccharomyces cerevisiae S288C CPD1; Arabidopsis thaliana At4g18930]; no enzyme assigned: adenosine 5'-diphosphate + H2O = AMP + phosphate
   note: natural substrates
   ids: KEGG R00122; MetaCyc RXN-10862; SABIO-RK 246; BRENDA BS391186
- monocyclic monoterpene ketone monooxygenase (EC 1.14.13.105): (1R,4R)-dihydrocarvone + NADPH + H+ + O2 = (4R,7R)-4-isopropenyl-7-methyl-2-oxo-oxepanone + NADP+ + H2O
   note: natural substrates
   ids: KEGG R06386; MetaCyc RXN-9391; SABIO-RK 12383; BRENDA BS395043
- thebaine 6-O-demethylase (EC 1.14.11.31): oripavine + 2-oxoglutarate + O2 = morphinone + formaldehyde + succinate + CO2
   note: natural substrates
   ids: KEGG R03698; MetaCyc RXN-8151; SABIO-RK 16188; BRENDA BS402808
- chlorophyll(ide) b reductase (EC 1.1.1.294) [Arabidopsis thaliana NOL, NYC1]: chlorophyll b + NADPH = 7-hydroxymethyl chlorophyll a + NADP+
   note: natural substrates
   ids: KEGG R09070; MetaCyc RXN-7678; BRENDA BS404659
- codeine 3-O-demethylase (EC 1.14.11.32): thebaine + 2-oxoglutarate + O2 = oripavine + formaldehyde + succinate + CO2
   note: natural substrates
   ids: KEGG R05127; MetaCyc RXN-8149; SABIO-RK 16190; BRENDA BS406754
- acetyl-CoA C-acyltransferase (EC 2.3.1.16) [Homo sapiens HADHB, SCP2, ACAA1, ACAA2; Mus musculus Hadhb, Scp2, Acaa1a, Acaa1b, Acaa2; Saccharomyces cerevisiae S288C POT1; Escherichia coli K-12 fadA, fadI; Arabidopsis thaliana KAT1, PED1, KAT5; Bacillus subtilis subsp. subtilis str. 168 fadA]; acetyl-CoA C-acetyltransferase (EC 2.3.1.9) [Homo sapiens ACAT2, ACAA1, ACAT1, ACAA2; Mus musculus Acat2, Acaa1a, Acaa1b, Acat1, Acaa2; Saccharomyces cerevisiae S288C ERG10; Escherichia coli K-12 atoB, yqeF; Arabidopsis thaliana ACCT1, ACCT2; Bacillus subtilis subsp. subtilis str. 168 mmgA]: 2-methylacetoacetyl-CoA + CoA = acetyl-CoA + propionyl-CoA
   note: natural substrates
   ids: KEGG R00927; MetaCyc METHYLACETOACETYLCOATHIOL-RXN; SABIO-RK 1247; BRENDA BS407013
- caffeoyl-CoA O-methyltransferase (EC 2.1.1.104) [Arabidopsis thaliana At1g67980, At4g26220, CCOAOMT1]; no enzyme assigned: S-adenosyl-L-methionine + 5-hydroxy-feruloyl-CoA = S-adenosyl-L-homocysteine + sinapoyl-CoA
   note: caffeoyl-CoA 3-O-methyltransferase; natural substrates
   ids: KEGG R06578; MetaCyc RXN-1123; SABIO-RK 6153; BRENDA BS407330
- colneleate synthase (EC 4.2.1.121): (9S,10E,12Z,15Z)-9-hydroperoxy-10,12,15-octadecatrienoate = (8E)-9-[(1E,3Z,6Z)-nona-1,3,6-trien-1-yloxy]non-8-enoic acid + H2O
   note: natural substrates
   ids: KEGG R07867; MetaCyc RXN-8498; BRENDA BS407614
-  (EC 2.8.2); aliphatic desulfoglucosinolate sulfotransferase (EC 2.8.2.38) [Arabidopsis thaliana SOT17, SOT18]: 3'-phosphoadenylyl sulfate + desulfo-3-methylthiopropyl glucosinolate = adenosine-3',5'-bisphosphate + 3-methylthiopropyl glucosinolate
   note: natural substrates
   ids: KEGG R08669; MetaCyc RXN-2209; BRENDA BS407933,BS458961
- aromatic desulfoglucosinolate sulfotransferase (EC 2.8.2.24) [Arabidopsis thaliana SOT16]; aliphatic desulfoglucosinolate sulfotransferase (EC 2.8.2.38) [Arabidopsis thaliana SOT17, SOT18]: 3'-phosphoadenylyl sulfate + desulfo-indol-3-yl-methyl glucosinolate = adenosine-3',5'-bisphosphate + indol-3-yl-methyl glucosinolate
   note: natural substrates
   ids: KEGG R08167; MetaCyc RXN-1443; BRENDA BR52177,BS407937
- linoleate 13S-lipoxygenase (EC 1.13.11.12) [Homo sapiens ALOX15; Mus musculus Alox15; Arabidopsis thaliana LOX2, LOX3, LOX4, LOX6]; linoleate 9S-lipoxygenase (EC 1.13.11.58) [Mus musculus Alox8; Arabidopsis thaliana LOX1, LOX5]: alpha-linolenate + O2 = (9S,10E,12Z,15Z)-9-hydroperoxy-10,12,15-octadecatrienoate
   note: natural substrates
   ids: KEGG R07864; MetaCyc RXN-8497; BRENDA BS408370
- 7-methylxanthine demethylase (EC 1.14.13.128); methylxanthine N3-demethylase (EC 1.14.13.179): caffeine + O2 + NADH + H+ = 1,7-dimethylxanthine + NAD+ + H2O + formaldehyde
   note: natural substrates
   ids: KEGG R07954; MetaCyc RXN-13106_WOP; BRENDA BS411830
- 7-methylxanthine demethylase (EC 1.14.13.128); methylxanthine N3-demethylase (EC 1.14.13.179): theophylline + O2 + NADH + H+ = 1-methylxanthine + NAD+ + H2O + formaldehyde
   note: natural substrates
   ids: KEGG R07975; MetaCyc RXN-13110_WOP; BRENDA BS412972
- L-aminoadipate-semialdehyde dehydrogenase (EC 1.2.1.31) [Homo sapiens ALDH7A1; Mus musculus Aldh7a1; Saccharomyces cerevisiae S288C LYS2]; lysine 6-dehydrogenase (EC 1.4.1.18);  (EC SPONTANEOUS): (S)-2-aminoadipate 6-semialdehyde = (S)-2,3,4,5-tetrahydropiperidine-2-carboxylate + H2O
   note: spontaneous   the second step of two-step reaction (see R10054, R00446+R02317)   the first step of two-step reaction (see R03102, R02317+R11231 / R03103, R02317+R11232); natural substrates
   ids: KEGG R02317; MetaCyc RXN-8173; BRENDA BS413149
- flavonoid 7-O-methyltransferase (EC 2.1.1.B75); isoflavone 7-O-methyltransferase (EC 2.1.1.150): S-adenosyl-L-methionine + 7,4'-dihydroxyisoflavone = S-adenosyl-L-homocysteine + 4'-hydroxy-7-methoxyisoflavone
   note: Isoflavone O-methylation is a key reaction for the formation of pterocarpan phytoalexins such as medicarpin. Isoflavone specific O-methyltransferases have been purified expressing a high in vitro affinity for the methylation of the A-ring 7-hydroxyl group of daidzein.  The resulting product, isoformononetin (7-O-methyldaidzein), is a rare naturally occurring compound which is unlikely to be involved in the formation of medicarpin. No products of the 7-O-methylation of daidzein have been demonstrated to accumulate in elicited alfalfa cell cultures suggesting that this reaction may not occur in vivo.  Recently, a daidzein-7-O-methyltransferase (D7OMT) has been purified from Glycyrrhiza echinata. |CITS: [12610212]| The distinct biochemistry of D7OMT and the distant phylogenetic relationship to another O-methyltransferase (2,7,4'-trihydroxyisoflavanone 4'-O-methyltransferase  - HI4'OMT)  acting specifically on 2,7,4'-trihydroxyisoflavanone implies a new scheme of formonetin biosynthesis  which excludes the 4-O-methylation of daidzein.; natural substrates, protein
   ids: KEGG R07724; MetaCyc RXN-3481; BRENDA BS413574
-  (EC 2.1.1); demethylspheroidene O-methyltransferase (EC 2.1.1.210): S-adenosyl-L-methionine + 1-hydroxy-3,4-didehydrolycopene = S-adenosyl-L-homocysteine + 1-methoxy-3,4-didehydrolycopene
   note: hydroxyneurosporene methyltransferase(crtF); natural substrates
   ids: KEGG R07521; MetaCyc RXN-11648; BRENDA BS415221
- 4,4'-diapophytoene desaturase (4,4'-diapolycopene-forming) (EC 1.3.8.2);  (EC 1.3.8.o): 15-cis-4,4'-diapophytoene + 3 FAD = all-trans-4,4'-diaponeurosporene + 3 FADH2
   note: 3-step reaction (see R09719+R09744+R09745); natural substrates
   ids: KEGG R07653; MetaCyc RXN-15614; BRENDA BS415533
- lycopene epsilon-cyclase (EC 5.5.1.18) [Arabidopsis thaliana LUT2]: lycopene = delta-carotene
   note: lycopene epsilon cyclase; The enzyme catalyzes the following two reactions:  |FRAME: RXN1F-147|  |FRAME:RXN-8028|  In most organisms only δ-carotene is formed.; natural substrates
   ids: KEGG R06963; MetaCyc RXN1F-147; BRENDA BS415670
- 10-deoxymethynolide desosaminyltransferase (EC 2.4.1.277): TDP-3-dimethylamino-4,6-dideoxy-alpha-D-glucopyranose + narbonolide = dTDP + narbomycin
   note: glycosyl transferase,DesVII; natural substrates
   ids: KEGG R06461; MetaCyc RXN-15102; BRENDA BS415775
- beta-carotene 3-hydroxylase (EC 1.14.15.24) [Arabidopsis thaliana BETA-OHASE 1, BETA-OHASE 2]; no enzyme assigned: canthaxanthin + 2 reduced ferredoxin [iron-sulfur] cluster + H+ + O2 = adonirubin + 2 oxidized ferredoxin [iron-sulfur] cluster + H2O
   note: beta-carotene hydroxylase(crtZ); natural substrates, generic, protein
   ids: KEGG R07568; MetaCyc RXN-8186; BRENDA BS416742,BS416744
- erythromycin 12-hydroxylase (EC 1.14.13.154): erythromycin B + NADPH + H+ + O2 = erythromycin A + NADP+ + H2O
   note: The enzyme hydroxylates the C12 position of the macrolactone ring of erythromycin, converting |FRAME: CPD-13806| and |FRAME: CPD-13805| to |FRAME: CPD-13951| and |FRAME: CPD-13804|, respectively |CITS: [8416893]|.; natural substrates
   ids: KEGG R05521; MetaCyc RXN-12926; BRENDA BS416979
- carotenoid 1,2-hydratase (EC 4.2.1.131): gamma-carotene + H2O = 1'-hydroxy-gamma-carotene
   note: hydroxyneurosporene dehydrogenase(crtC); natural substrates
   ids: KEGG R07516; MetaCyc RXN-16055; BRENDA BS417020
- uridine nucleosidase (EC 3.2.2.3) [Saccharomyces cerevisiae S288C URH1; Arabidopsis thaliana URH1, URH2]; adenosine nucleosidase (EC 3.2.2.7) [Arabidopsis thaliana NSH3, URH1]; no enzyme assigned: isopentenyladenine riboside + H2O = D-ribose + N6-isopentenyladenine
   note: natural substrates
   ids: KEGG R08072; MetaCyc RXN-4315; BRENDA BS417118
- lycopene beta-cyclase (EC 5.5.1.19) [Arabidopsis thaliana LCY1]: lycopene = gamma-carotene
   note: lycopene cyclase (see R03824); This enzyme catalyzes two reactions:  |FRAME: RXN1F-150|  |FRAME: RXN1F-151|  Requires NAD(P)H. Also acts on neurosporene to give β-zeacarotene. The hydrogen introduced at C-2 is from water not NAD(P)H.; natural substrates
   ids: KEGG R05341; MetaCyc RXN1F-150; BRENDA BS417227
- carotenoid 1,2-hydratase (EC 4.2.1.131): neurosporene + H2O = 1-hydroxyneurosporene
   note: hydroxyneurosporene dehydrogenase(crtC); natural substrates
   ids: KEGG R07532; MetaCyc RXN-10665; SABIO-RK 15626; BRENDA BS417405
-  (EC 4.2.1); enoyl-CoA hydratase (EC 4.2.1.17) [Homo sapiens HADHA, ECHS1, EHHADH; Mus musculus Hadha, Echs1, Ehhadh; Escherichia coli K-12 fadB, fadJ, paaF; Arabidopsis thaliana AIM1, ECHIA, At4g16800, MFP2; Bacillus subtilis subsp. subtilis str. 168 fadB]: (2E)-5-methylhexa-2,4-dienoyl-CoA + H2O = 3-hydroxy-5-methylhex-4-enoyl-CoA
   note: natural substrates
   ids: KEGG R08093; MetaCyc RXN-11919; BRENDA BS417818
-  (EC 1.13.12);  (EC 1.14.13); 7-methylxanthine demethylase (EC 1.14.13.128): 1,3,7-trimethylxanthine + O2 + NADPH + H+ = 1,3-dimethylxanthine + formaldehyde + NADP+ + H2O
   note: caffeine demethylase; natural substrates
   ids: KEGG R07972; MetaCyc RXN-22517; BRENDA BS417831
- 7-methylxanthine demethylase (EC 1.14.13.128); methylxanthine N3-demethylase (EC 1.14.13.179); unspecific monooxygenase (EC 1.14.14.1) [Homo sapiens CYP1A1, CYP1A2, CYP1B1, CYP26C1, CYP2A7, CYP2A13, CYP2C8, CYP2C9, CYP2C18, CYP2C19, CYP2D7, CYP2E1; Mus musculus Cyp1a1, Cyp1a2, Cyp1b1, Cyp2c37, Cyp2c38, Cyp2c39, Cyp2c54, Cyp2c55, Cyp26c1, Cyp2a4, Cyp2a5, Cyp2a12; Arabidopsis thaliana CYP86A2, CYP86A4, CYP86A7, CYP86A8; Bacillus subtilis subsp. subtilis str. 168 cypB, cypD]: 1,3,7-trimethylxanthine + O2 + NADPH + H+ = 1,7-dimethylxanthine + formaldehyde + NADP+ + H2O
   note: CYP1A2; natural substrates
   ids: KEGG R07939; MetaCyc RXN-13106; BRENDA BS417832
-  (EC 2.3.1); acetyl-CoA C-acyltransferase (EC 2.3.1.16) [Homo sapiens HADHB, SCP2, ACAA1, ACAA2; Mus musculus Hadhb, Scp2, Acaa1a, Acaa1b, Acaa2; Saccharomyces cerevisiae S288C POT1; Escherichia coli K-12 fadA, fadI; Arabidopsis thaliana KAT1, PED1, KAT5; Bacillus subtilis subsp. subtilis str. 168 fadA]: 5-methyl-3-oxo-4-hexenoyl-CoA + CoA = 3-methylcrotonyl-CoA + acetyl-CoA
   note: natural substrates
   ids: KEGG R08095; MetaCyc RXN-11921; BRENDA BS417867
-  (EC 2.3.1); acetyl-CoA C-acyltransferase (EC 2.3.1.16) [Homo sapiens HADHB, SCP2, ACAA1, ACAA2; Mus musculus Hadhb, Scp2, Acaa1a, Acaa1b, Acaa2; Saccharomyces cerevisiae S288C POT1; Escherichia coli K-12 fadA, fadI; Arabidopsis thaliana KAT1, PED1, KAT5; Bacillus subtilis subsp. subtilis str. 168 fadA]: 7-methyl-3-oxo-6-octenoyl-CoA + CoA = 5-methylhex-4-enoyl-CoA + acetyl-CoA
   note: natural substrates
   ids: KEGG R08091; MetaCyc RXN-11917; BRENDA BS417874
- cholestenol DELTA-isomerase (EC 5.3.3.5) [Homo sapiens EBP; Mus musculus Ebp; Arabidopsis thaliana At1g20050]: 4alpha-methyl-5alpha-ergosta-8,24-dien-3beta-ol = 24-methylenelophenol
   note: natural substrates
   ids: KEGG R07484; MetaCyc RXN-4161; BRENDA BS418315
- (3R)-2'-hydroxyisoflavanone reductase (EC 1.1.1.348): (3R)-vestitone + NADPH + H+ = (3R,4R)-4'-methoxyisoflavan-2',4,7-triol + NADP+
   note: vestitione reductase; natural substrates
   ids: KEGG R07737; MetaCyc RXN-3601; BRENDA BS421737
- curcumin synthase (EC 2.3.1.217); demethoxycurcumin synthase (EC 2.3.1.219): (4-coumaroyl)acetyl-CoA + feruloyl-CoA + H2O = demethoxycurcumin + CO2 + 2 CoA
   note: curcuminoid synthase (CURS); A polyketide synthase from the plant |FRAME: TAX-136217| (turmeric). Three isoforms exist, |FRAME: G-11801|, |FRAME: G-11802| and |FRAME: G-11803|. While CURS1 and CURS2 prefer feruloyl-CoA as a starter substrate (cf. |FRAME: RXN-11226 "EC 2.3.1.ag, curcumin synthase"|), CURS3 can accept 4-coumaroyl-CoA equally well |CITS: [19622354]|.; natural substrates
   ids: KEGG R08808; MetaCyc RXN-11224; BRENDA BS421743
- 13-deoxydaunorubicin hydroxylase (EC 1.14.13.181): 13-deoxycarminomycin + NADPH + H+ + O2 = 13-dihydrocarminomycin + NADP+ + H2O
   note: natural substrates
   ids: KEGG R06691; MetaCyc RXN-16478; BRENDA BS421769
- 13-deoxydaunorubicin hydroxylase (EC 1.14.13.181): 13-Dihydrocarminomycin + NADPH + H+ + Oxygen <=> Carminomycin + NADP+ + 2 H2O
   note: natural substrates
   ids: KEGG R06692; MetaCyc RXN-16479; BRENDA BS421771
- 13-deoxydaunorubicin hydroxylase (EC 1.14.13.181): daunomycin + NADPH + H+ + O2 = doxorubicin + NADP+ + H2O
   note: natural substrates
   ids: KEGG R06690; MetaCyc RXN-14855; BRENDA BS421946
-  (EC 2.4.1); anthocyanidin 3-O-glucoside 5-O-glucosyltransferase (EC 2.4.1.298): UDP-alpha-D-glucose + cyanidin 3-O-(6-O-(4-coumaroyl)-beta-D-glucoside) = UDP + cyanidin 3-O-(6-O-(4-coumaroyl)-beta-D-glucosyl)-5-O-beta-D-glucoside
   note: natural substrates
   ids: KEGG R06547; MetaCyc RXN-8205; BRENDA BS422092
- anthocyanidin 3-O-glucoside 5-O-glucosyltransferase (EC 2.4.1.298): UDP-alpha-D-glucose + delphinidin 3-O-beta-D-glucoside = UDP + delphinidin 3,5-di-O-beta-D-glucoside
   note: natural substrates
   ids: KEGG R07911; MetaCyc RXN-8228; BRENDA BS422098
- methylxanthine N1-demethylase (EC 1.14.13.178): 1-methylxanthine + O2 + NADH + H+ = xanthine + NAD+ + H2O + formaldehyde
   note: natural substrates
   ids: KEGG R07969; MetaCyc RXN-13111_WOP; BRENDA BS422267
-  (EC 2.3.1); anthocyanidin 3-O-glucoside 6''-O-acyltransferase (EC 2.3.1.215): 4-hydroxycinnamoyl-CoA + cyanidin 3-O-beta-D-glucoside = CoA + cyanidin 3-O-[6-O-(4-hydroxycinnamoyl)-beta-D-glucoside]
   note: natural substrates
   ids: KEGG R06544; MetaCyc RXN-15327,RXN-8204; BRENDA BS422599
- 3beta-hydroxysteroid-4alpha-carboxylate 3-dehydrogenase (decarboxylating) (EC 1.1.1.170) [Homo sapiens NSDHL; Mus musculus Nsdhl; Saccharomyces cerevisiae S288C ERG26; Arabidopsis thaliana 3BETAHSD/D3]: 4alpha-carboxy-4beta-methyl-5alpha-cholesta-8,24-dien-3beta-ol + NADP+ = 3-dehydro-4-methylzymosterol + NADPH + CO2
   note: natural substrates
   ids: KEGG R07494; MetaCyc RXN66-313; BRENDA BS422640
- 3beta-hydroxysteroid 3-dehydrogenase (EC 1.1.1.270) [Homo sapiens HSD3B1, AKR1C1, HSD17B7, DHRS11; Mus musculus Hsd3b1, Hsd3b4, Hsd3b5, Hsd17b7, Dhrs11; Saccharomyces cerevisiae S288C ERG27]: 4alpha-methylzymosterol + NADP+ = 3-dehydro-4-methylzymosterol + NADPH + H+
   note: natural substrates
   ids: KEGG R07495; MetaCyc RXN66-314; BRENDA BS422645
- carminomycin 4-O-methyltransferase (EC 2.1.1.292): S-adenosyl-L-methionine + 13-deoxycarminomycin = S-adenosyl-L-homocysteine + 13-deoxydaunorubicin
   note: natural substrates
   ids: KEGG R06687; MetaCyc RXN-14826; BRENDA BS424026
- flavonoid 3',5'-methyltransferase (EC 2.1.1.267): S-adenosyl-L-methionine + 3'-O-methylmyricetin = S-adenosyl-L-homocysteine + 3',5'-di-O-methylmyricetin
   note: Is a subreaction of 2.1.1.149  The enzyme from |FRAME: TAX-4058| (Madagascar periwinkle) is unusual as it carries out two methylations of the same substrate. Also catalyses the methylation of dihydromyricetin.  The other reaction is  |FRAME: RXN-8451|; natural substrates
   ids: KEGG R06816; MetaCyc RXN-8452; BRENDA BS424031
- flavonol-3-O-glucoside L-rhamnosyltransferase (EC 2.4.1.159); hesperetin 7-O-glucoside 6''-O-rhamnosyltransferase (EC 2.4.1.B53): UDP-L-rhamnose + quercetin 3-O-beta-D-glucoside = UDP + quercetin 3-O-[alpha-L-rhamnosyl-(1->6)-beta-D-glucoside]
   note: flavonol-3-O-glucoside L-rhamnosyltransferase; natural substrates
   ids: KEGG R04900; MetaCyc RXN-8449; BRENDA BS424293
- 3,8-divinyl protochlorophyllide a 8-vinyl-reductase (NADPH) (EC 1.3.1.75) [Arabidopsis thaliana DVR]: divinyl chlorophyllide a + NADPH + H+ = monovinyl chlorophyllide a + NADP+
   note: natural substrates
   ids: KEGG R06272; MetaCyc RXN-5286; BRENDA BS426337
- lycopene beta-cyclase (EC 5.5.1.19) [Arabidopsis thaliana LCY1]: delta-carotene = alpha-carotene
   note: lycopene beta cyclase; natural substrates
   ids: KEGG R06962; MetaCyc RXN1F-148; BRENDA BS427424
- lycopene epsilon-cyclase (EC 5.5.1.18) [Arabidopsis thaliana LUT2]: delta-carotene = epsilon-carotene
   note: natural substrates
   ids: KEGG R07840; MetaCyc RXN-8028; BRENDA BS427425
- lycopene beta-cyclase (EC 5.5.1.19) [Arabidopsis thaliana LCY1]: gamma-carotene = beta-carotene
   note: lycopene cyclase (see R05341); This enzyme catalyzes two reactions:  |FRAME: RXN1F-150|  |FRAME: RXN1F-151|  Requires NAD(P)H. Also acts on neurosporene to give β-zeacarotene. The hydrogen introduced at C-2 is from water not NAD(P)H.; natural substrates
   ids: KEGG R03824; MetaCyc RXN1F-151; BRENDA BS427448
- DELTA7-sterol 5(6)-desaturase (EC 1.14.19.20) [Homo sapiens SC5D; Mus musculus Sc5d; Saccharomyces cerevisiae S288C ERG3; Arabidopsis thaliana STE1, HDF7]: episterol + O2 + ferrocytochrome b5 = DELTA5,7-episterol + H2O + ferricytochrome b5
   note: natural substrates, protein
   ids: KEGG R07491; MetaCyc RXN3O-218; BRENDA BS428606
- aklanonic acid methyl ester cyclase (EC 5.5.1.23); nogalonic acid methyl ester cyclase (EC 5.5.1.B6): nogalonic acid methyl ester = auraviketone
   note: cyclase, aknH (acmA); natural substrates
   ids: KEGG R06676; MetaCyc RXN-14876; BRENDA BS431080
- methylthioalkylmalate synthase (EC 2.3.3.17) [Arabidopsis thaliana MAM1, MAM2, MAM3]: 2-oxo-4-methylthiobutanoate + acetyl-CoA + H2O = 2-(2'-methylthio)ethylmalate + CoA
   note: natural substrates
   ids: KEGG R08619; MetaCyc RXN-2202; BRENDA BS438092
-  (EC 1.3.1); DELTA24-sterol reductase (EC 1.3.1.72) [Homo sapiens DHCR24; Mus musculus Dhcr24; Arabidopsis thaliana DIM];  (EC 1.3.1.M20): 24-methylenecholesterol + NADPH + H+ = campesterol + NADP+
   note: natural substrates
   ids: KEGG R07493; MetaCyc RXN-20131; BRENDA BS442167
- 4-hydroxytryptamine kinase (EC 2.7.1.222): ATP + psilocin = ADP + psilocybin
   note: natural substrates
   ids: KEGG R08480; MetaCyc RXN-19125; BRENDA BS442314
- reticuline oxidase (EC 1.21.3.3); tetrahydroberberine oxidase (EC 1.3.3.8): (S)-tetrahydropalmatine + O2 = palmatine + H2O2
   note: tetrahydropalmatine oxidase; natural substrates
   ids: KEGG R08795; MetaCyc RXN-8699; BRENDA BS442681
- carotenoid phi-ring synthase (EC 1.3.99.39): gamma-carotene + 2 acceptor = chlorobactene + 2 reduced acceptor
   note: multi-step reaction; natural substrates, multi-step reaction, generic
   ids: KEGG R07541; MetaCyc RXN-19135; BRENDA BS443577
- short-chain-enoyl-CoA hydratase (EC 4.2.1.150); enoyl-CoA hydratase (EC 4.2.1.17) [Homo sapiens HADHA, ECHS1, EHHADH; Mus musculus Hadha, Echs1, Ehhadh; Escherichia coli K-12 fadB, fadJ, paaF; Arabidopsis thaliana AIM1, ECHIA, At4g16800, MFP2; Bacillus subtilis subsp. subtilis str. 168 fadB]: tiglyl-CoA + H2O = 3-hydroxy-2-methylbutanoyl-CoA
   note: natural substrates
   ids: KEGG R04204; MetaCyc TIGLYLCOA-HYDROXY-RXN; SABIO-RK 3920; BRENDA BS444413
- dihydroxy-acid dehydratase (EC 4.2.1.9) [Saccharomyces cerevisiae S288C ILV3; Escherichia coli K-12 ilvD; Arabidopsis thaliana DHAD; Bacillus subtilis subsp. subtilis str. 168 ilvD]: (2R,3R)-2,3-dihydroxy-3-methylpentanoate = 3-methyl-2-oxopentanoate + H2O
   note: natural substrates
   ids: KEGG R05070; MetaCyc DIHYDROXYMETVALDEHYDRAT-RXN; BRENDA BS453486
- tetrahydrocolumbamine 2-O-methyltransferase (EC 2.1.1.89); (S)-scoulerine 9-O-methyltransferase (EC 2.1.1.117): S-adenosyl-L-methionine + (S)-tetrahydrocolumbamine = S-adenosyl-L-homocysteine + (S)-tetrahydropalmatine
   note: natural substrates
   ids: KEGG R04077; MetaCyc 2.1.1.89-RXN; SABIO-RK 3808; BRENDA BR43929,BS456368
- dihydrolipoyllysine-residue succinyltransferase (EC 2.3.1.61) [Homo sapiens DLST; Mus musculus Dlst; Saccharomyces cerevisiae S288C KGD2; Escherichia coli K-12 sucB; Arabidopsis thaliana At5g55070, At4g26910; Bacillus subtilis subsp. subtilis str. 168 odhB]; 2-oxoglutarate dehydrogenase system (EC 1.2.1.105); oxoglutarate dehydrogenase (succinyl-transferring) (EC 1.2.4.2) [Homo sapiens OGDH, OGDHL; Mus musculus Ogdh; Saccharomyces cerevisiae S288C KGD1; Escherichia coli K-12 sucA; Bacillus subtilis subsp. subtilis str. 168 odhA]; dihydrolipoyl dehydrogenase (EC 1.8.1.4) [Homo sapiens DLD; Mus musculus Dld; Saccharomyces cerevisiae S288C LPD1; Escherichia coli K-12 lpdA; Arabidopsis thaliana LPD1, LPD2; Bacillus subtilis subsp. subtilis str. 168 pdhD, bfmBC, acoL]: 2-oxoadipate + CoA + NAD+ = glutaryl-CoA + CO2 + NADH
   note: 2-oxoglutarate dehydrogenase complex (see R08549)   multi-step reaction (see R01940+R02571+R07618); natural substrates, multi-step reaction
   ids: KEGG R01933; MetaCyc 2-KETO-ADIPATE-DEHYDROG-RXN; SABIO-RK 1987; BRENDA BS457571
-  (EC 5.3.3); steroid DELTA-isomerase (EC 5.3.3.1) [Homo sapiens HSD3B1, HSD3B2; Mus musculus Hsd3b1, Hsd3b2, Hsd3b3, Hsd3b6]; no enzyme assigned: (+)-cis-isopulegone = (+)-pulegone
   note: unclear reaction; natural substrates
   ids: KEGG R06418; MetaCyc RXN-5162; BRENDA BS461730
- 3'-hydroxy-N-methyl-(S)-coclaurine 4'-O-methyltransferase (EC 2.1.1.116); 6-O-methylnorlaudanosoline 5'-O-methyltransferase (EC 2.1.1.121): S-Adenosyl-L-methionine + (S)-3'-hydroxy-coclaurine = S-Adenosyl-L-homocysteine + (S)-norreticuline
   note: natural substrates
   ids: KEGG R05212; MetaCyc 2.1.1.121-RXN; BRENDA BS6864
- anthocyanin 5-(6'''-hydroxycinnamoyltransferase) (EC 2.3.1.153): delphinidin 3,5-di-O-beta-D-glucoside + caffeoyl-CoA = CoA + delphinidin 3-O-beta-D-glucosyl-5-O-(6-O-caffeoyl-beta-D-glucoside)
   note: natural substrates
   ids: KEGG R07944; MetaCyc RXN-8233; BRENDA BS7663